Organism: Mus musculus

Ligands in cell-cell communication lists:
1. Wnt1 (Proto-oncogene Wnt-1): listed by CellChatDB v2, LIANA mouse consensus; WNT signalling; secreted signaling; KEGG: mmu04310; PMID 23209147
2. Wnt10a (Protein Wnt-10a): listed by CellChatDB v2, LIANA mouse consensus; WNT signalling; secreted signaling; KEGG: mmu04310; PMID 23209147
3. Wnt10b (Protein Wnt-10b): listed by CellChatDB v2, LIANA mouse consensus; WNT signalling; secreted signaling; KEGG: mmu04310; PMID 23209147
4. Wnt16 (Protein Wnt-16): listed by CellChatDB v2, LIANA mouse consensus; WNT signalling; secreted signaling; KEGG: mmu04310; PMID 23209147
5. Wnt2 (Protein Wnt-2): listed by CellChatDB v2, LIANA mouse consensus; WNT signalling; secreted signaling; KEGG: mmu04310; PMID 23209147
6. Wnt2b (Protein Wnt-2b): listed by CellChatDB v2, LIANA mouse consensus; WNT signalling; secreted signaling; KEGG: mmu04310; PMID 23209147
7. Wnt3 (Proto-oncogene Wnt-3): listed by CellChatDB v2, LIANA mouse consensus; WNT signalling; secreted signaling; KEGG: mmu04310; PMID 23209147
8. Wnt3a (Protein Wnt-3a): listed by CellChatDB v2, LIANA mouse consensus; WNT signalling; secreted signaling; KEGG: mmu04310; PMID 23209147
9. Wnt4 (Protein Wnt-4): listed by CellChatDB v2, LIANA mouse consensus; WNT signalling; secreted signaling; KEGG: mmu04310; PMID 23209147
10. Wnt6 (Protein Wnt-6): listed by CellChatDB v2, LIANA mouse consensus; WNT signalling; secreted signaling; KEGG: mmu04310; PMID 23209147
11. Wnt7a (Protein Wnt-7a): listed by CellChatDB v2, LIANA mouse consensus; WNT signalling; secreted signaling; KEGG: mmu04310; PMID 23209147
12. Wnt7b (Protein Wnt-7b): listed by CellChatDB v2, LIANA mouse consensus; WNT signalling; secreted signaling; KEGG: mmu04310; PMID 23209147
13. Wnt8a (Protein Wnt-8a): listed by CellChatDB v2, LIANA mouse consensus; WNT signalling; secreted signaling; KEGG: mmu04310; PMID 23209147
14. Wnt8b (Protein Wnt-8b): listed by CellChatDB v2, LIANA mouse consensus; WNT signalling; secreted signaling; KEGG: mmu04310; PMID 23209147
15. Wnt9a (Protein Wnt-9a): listed by CellChatDB v2, LIANA mouse consensus; WNT signalling; secreted signaling; KEGG: mmu04310; PMID 23209147
16. Wnt9b (Protein Wnt-9b): listed by CellChatDB v2, LIANA mouse consensus; WNT signalling; secreted signaling; KEGG: mmu04310; PMID 23209147
17. Wnt5b (Protein Wnt-5b): listed by LIANA mouse consensus

Receptor: Fzd5+Lrp6